GDP 366
Homo sapiens, Comparative Toxicogenomics Database, MeSH C554753

GDP 366 results in decreased expression of mRNA:
- BIRC5, STMN1 (PMID 20160501)

GDP 366 results in decreased expression of protein:
- BIRC5, STMN1 (PMID 20160501)

GDP 366 results in increased expression of mRNA:
- CDKN1A, TP53 (PMID 20160501)

GDP 366 results in increased expression of protein:
- CDKN1A, TP53 (PMID 20160501)

Effects on cell and tissue processes:
- GDP 366 results in decreased microtubule polymerization, in HCT116 Cells (PMID 20160501)
- GDP 366 results in increased negative regulation of telomerase activity, in HCT116 Cells (PMID 20160501)
- GDP 366 results in increased positive regulation of cell growth, in HCT116 Cells (PMID 20160501)
- GDP 366 results in increased positive regulation of cellular senescence, in HCT116 Cells (PMID 20160501)
- GDP 366 results in decreased telomerase activity, in HCT116 Cells (PMID 20160501)
- GDP 366 results in decreased tubulin complex assembly, in HCT116 Cells (PMID 20160501)
